Caption: Layout and thermodynamics of the system. a Schematic representation of the arginine breakdown pathway. b Structures of arginine, citrulline and ornithine at neutral pH. c Thermodynamics of arginine conversion for the reactions of ArcA, ArcB, and ArcC1. G0 values were calculated for pH 7.0 and an ionic strength of 0.1 M using eQuilibrator 2.2. d Thermodynamics of the arginine/ornithine antiport reaction. G values were calculated at varying concentration gradients of arginine (outside to inside) and ornithine (inside to outside). When the arginine and ornithine gradients are opposite, that is, [Arg]in < [Arg]out and [Orn]in > [Orn]out, then a negative (and thus favorable) G value is obtained. Four scenarios for the product of the arginine and ornithine gradients are indicated
Paper: A synthetic metabolic network for physicochemical homeostasis. Tjeerd Pols, et al. Nat Commun. 2019;10:4239. PMC6751199, F1
Pathway figure: Layout and thermodynamics of the system
